EC 2.1.1.148: thymidylate synthase (FAD) (BRENDA) (part 2 of 2)
Reaction: 5,10-methylenetetrahydrofolate + dUMP + NADPH + H+ = dTMP + tetrahydrofolate + NADP+

Chernyshev, A.; Fleischmann, T.; Koehn, E.M.; Lesley, S.A.; Kohen, A. The relationships between oxidase and synthase activities of flavin dependent thymidylate synthase (FDTS) (2007), Chem. Commun. (Camb. ), 27, 2861-2863.
Organisms: Thermotoga maritima
Natural substrates and products: 5,10-methylenetetrahydrofolate + dUMP + FADH2 + O2 -> dTMP + tetrahydrofolate + FAD + H2O2
Cofactors: FAD; NADPH
Application: medicine (antibiotic target)
Names used: FDTS; flavin dependent thymidylate synthase

Leduc, D.; Escartin, F.; Nijhout, H.F.; Reed, M.C.; Liebl, U.; Skouloubris, S.; Myllykallio, H. Flavin-dependent thymidylate synthase ThyX activity: implications for the folate cycle in bacteria (2007), J. Bacteriol., 189, 8537-8545.
Organisms: Rhodobacter capsulatus, Rhodobacter capsulatus MT1131
Natural substrates and products: 5,10-methylenetetrahydrofolate + dUMP + FADH2 -> dTMP + tetrahydrofolate + FAD (Rhodobacter capsulatus ThyX is required for de novo thymidylate synthesis) [Rhodobacter capsulatus, Rhodobacter capsulatus MT1131]
Substrates and products: 5,10-methylenetetrahydrofolate + dUMP + FADH2 -> dTMP + tetrahydrofolate + FAD [Rhodobacter capsulatus, Rhodobacter capsulatus MT1131]
Cofactors: FAD [Rhodobacter capsulatus]; NAD(P)H [Rhodobacter capsulatus]
Names used: flavin-dependent thymidylate synthase X [Rhodobacter capsulatus]; ThyX [Rhodobacter capsulatus]

Hunter, J.H.; Gujjar, R.; Pang, C.K.; Rathod, P.K. Kinetics and ligand-binding preferences of Mycobacterium tuberculosis thymidylate synthases, ThyA and ThyX (2008), PLoS ONE, 3, e2237.
Organisms: Mycobacterium tuberculosis
Natural substrates and products: 5,10-methylenetetrahydrofolate + dUMP + FADH2 -> dTMP + tetrahydrofolate + FAD; 5,10-methylenetetrahydrofolate + dUMP + NADPH -> dTMP + tetrahydrofolate + NADP (Rhodobacter capsulatus ThyX is required for de novo thymidylate synthesis)
Substrates and products: 5,10-methylenetetrahydrofolate + dUMP + NADPH -> dTMP + tetrahydrofolate + NADP
Cofactors: FAD; NADPH
Inhibitors (-): 5-fluoro-2'-deoxyuridine 5'-monophosphate (FdUMP)
Ki: 0.0001 mM for 5-fluoro-2'-deoxyuridine 5'-monophosphate (inhibited both ThyA and ThyX)
KM: 0.003 mM for dUMP; 0.004 mM for 5,10-methylenetetrahydrofolate; 0.047 mM for NADPH
Subunits: tetramer (predicted mass of a tetramer)
Molecular weight: 104000 Da (gel filtration)
Cloning: histidine-tagged Mycobacterium tuberculosis ThyX is overexpressed from BL21-DE3 pLysS Escherichia coli
Purification: nickel affinity and ion-exchange chromatography
Application: medicine (thymidylate synthase as a target for antitubercular drugs)
Names used: FDTS; flavin-dependent thymidylate synthase; ThyX

Wang, Z.; Chernyshev, A.; Koehn, E.M.; Manuel, T.D.; Lesley, S.A.; Kohen, A. Oxidase activity of a flavin-dependent thymidylate synthase (2009), FEBS J., 276, 2801-2810.
Organisms: Thermotoga maritima
Protein: thyX (Q9WYT0) (enzyme additionally shows oxidase activity)
Substrates and products: flavin-dependent thymidylate synthase can function as an oxidase, which catalyzes the reduction of O2 to H2O2, using reduced NADPH or other reducing agents and a sequential kinetic mechanism of substrate binding. Tetrahydrofolate competitively inhibits the oxidase activity, which indicates that tetrahydrofolate and O2 compete for the same reduced and dUMP-activated enzymatic complex
Inhibitors (-): tetrahydrofolate (competitively inhibits the oxidase activity of the enzyme, which indicates that tetrahydrofolate and O2 compete for the same reduced and dUMP-activated enzymatic complex)

Ulmer, J.E.; Boum, Y.; Thouvenel, C.D.; Myllykallio, H.; Sibley, C.H. Functional analysis of the Mycobacterium tuberculosis FAD-dependent thymidylate synthase, ThyX, reveals new amino acid residues contributing to an extended ThyX motif (2008), J. Bacteriol., 190, 2056-2064.
Organisms: Mycobacterium tuberculosis, Mycobacterium tuberculosis H37Rv
Protein: thyX (P9WG57) [Mycobacterium tuberculosis, Mycobacterium tuberculosis H37Rv]
Variants: analysis of 67 site-directed mutants and identification of the extended motif Y44X(24)H69X(25)R95HRX(87)S105XRYX(90)R199 of amino acids essential to enzyme activity. Residue H69 is the catalytic residue, S105 the nucleophile [Mycobacterium tuberculosis]

Koehn, E.M.; Fleischmann, T.; Conrad, J.A.; Palfey, B.A.; Lesley, S.A.; Mathews, I.I.; Kohen, A. An unusual mechanism of thymidylate biosynthesis in organisms containing the thyX gene (2009), Nature, 458, 919-923.
Organisms: Thermotoga maritima
Protein: thyX (Q9WYT0)
Reaction and mechanism: 5,10-methylenetetrahydrofolate + dUMP + NADPH + H+ = dTMP + tetrahydrofolate + NADP+ (a hydride equivalent is transferred from the reduced flavin cofactor directly to the uracil ring, followed by an isomerization of the intermediate to form the product, 2'-deoxythymidine-5'-monophosphate)
Variants: S88A (mutant retains activity. Residue S88 is not required for catalysis); S88C (mutant retains activity. Residue S88 is not required for catalysis)
Crystal structure: mutants S88A and S88C, to 1.95 and 2.05 A resolution, respectively. Structure reveals minimlas changes in folding and active site conformation compared to wild-type. There is no covalent bond between the cysteine and dUMP in the crystal

Escartin, F.; Skouloubris, S.; Liebl, U.; Myllykallio, H. Flavin-dependent thymidylate synthase X limits chromosomal DNA replication (2008), Proc. Natl. Acad. Sci. USA, 105, 9948-9952.
Organisms: Helicobacter pylori, Paramecium bursaria Chlorella virus 1
Function: physiological function (DNA replication speed in bacteria and archaea that contain the low-activity ThyX enzyme is up to 10fold decreased compared with species that contain the catalytically more efficient ThyA, EC 2.1.1.45. Both ThyX and ThyA participate in frequent reciprocal gene replacement events. The bacterial metabolism continues to modulate the size and composition of prokaryotic genomes. The increased kinetic efficiency of thymidylate synthesis may have contributed to extending the prokaryotic evolutionary potential) [Helicobacter pylori, Paramecium bursaria Chlorella virus 1]
Expression: replacement of Escherichia coli thyA gene, EC 2.1.1.45, by thyX and expression under the native thyA promoter. In thymidine-deprived solid and liquid growth media, the mutant strain grows poorly compared with the wild-type strain and is impaired in DNA replication [Paramecium bursaria Chlorella virus 1]

Kan, S.C.; Liu, J.S.; Hu, H.Y.; Chang, C.M.; Lin, W.D.; Wang, W.C.; Hsu, W.H. Biochemical characterization of two thymidylate synthases in Corynebacterium glutamicum NCHU 87078 (2010), Biochim. Biophys. Acta, 1804, 1751-1759.
Organisms: no activity in Corynebacterium glutamicum strain NCHU 87078
Cofactors: FAD

Mishanina, T.V.; Koehn, E.M.; Conrad, J.A.; Palfey, B.A.; Lesley, S.A.; Kohen, A. Trapping of an intermediate in the reaction catalyzed by flavin-dependent thymidylate synthase (2012), J. Am. Chem. Soc., 134, 4442-4448.
Organisms: Thermotoga maritima, Thermotoga maritima ATCC 43589
Protein: thyX (Q9WYT0) [Thermotoga maritima, Thermotoga maritima ATCC 43589]
Substrates and products: 5,10-methylenetetrahydrofolate + dUMP + FADH2 -> dTMP + tetrahydrofolate + FAD [Thermotoga maritima, Thermotoga maritima ATCC 43589]
Cofactors: FAD [Thermotoga maritima]
Names used: FDTS [Thermotoga maritima]; flavin-dependent thymidylate synthase [Thermotoga maritima]

Zhang, X.; Zhang, J.; Guo, G.; Mao, X.; Hu, Y.; Zou, Q. Crystal structure of a flavin-dependent thymidylate synthase from Helicobacter pylori strain 26695 (2012), Protein Pept. Lett., 19, 1225-1230.
Organisms: Helicobacter pylori
Cofactors: FAD
Subunits: tetramer (x-ray crystallography)
Crystal structure: in complex with FAD and dUMP
Names used: flavin-dependent thymidylate synthase; ThyX

Wang, K.; Wang, Q.; Chen, J.; Chen, L.; Jiang, H.; Shen, X. Crystal structure and enzymatic characterization of thymidylate synthase X from Helicobacter pylori strain SS1 (2011), Protein Sci., 20, 1398-1410.
Organisms: Helicobacter pylori, Helicobacter pylori SS1
Protein: thyX (Q5UVJ4) [Helicobacter pylori, Helicobacter pylori SS1]
Substrates and products: 5,10-methylenetetrahydrofolate + dUMP + FADH2 -> dTMP + tetrahydrofolate + FAD [Helicobacter pylori, Helicobacter pylori SS1]
Cofactors: FAD (the enzyme is bound to 4 FAD molecules) [Helicobacter pylori]
Activators (+): NADPH (0.1 mM NADPH saturates the enzymatic reaction) [Helicobacter pylori]
Inhibitors (-): NADPH (excess NADPH decreases enzyme activity) [Helicobacter pylori]
KM: 0.0153 mM for dUMP (in 50 mM Tris-HCl pH 8.0, 10 mM MgCl2, 2 mM NADPH, 0.5 mM FAD, at 22°C) [Helicobacter pylori]; 0.35 mM for 5,10-methylenetetrahydrofolate (in 50 mM Tris-HCl pH 8.0, 10 mM MgCl2, 2 mM NADPH, 0.5 mM FAD, at 22°C) [Helicobacter pylori]
Subunits: homotetramer (4 * 25000, SDS-PAGE) [Helicobacter pylori]; homotetramer (4 * 25020, calculated from amino acid sequence) [Helicobacter pylori]; homotetramer (4 * 25066, MALDI TOF mass spectrometry) [Helicobacter pylori]
Molecular weight: 25000 Da (4 * 25000, SDS-PAGE) [Helicobacter pylori]; 25020 Da (4 * 25020, calculated from amino acid sequence) [Helicobacter pylori]; 25066 Da (4 * 25066, MALDI TOF mass spectrometry) [Helicobacter pylori]
pH optimum: 8.5 [Helicobacter pylori]
pH range: 6.5-10.5 [Helicobacter pylori]
Crystal structure: hanging drop vapor diffusion method, using 0.2 M sodium chloride, 0.1 M MES, pH 6.0, and 20% (w/v) PEG2000 monomethyl ether [Helicobacter pylori]
Cloning: expressed in Escherichia coli M15 cells [Helicobacter pylori]
Purification: nickel chelating column chromatography, GSH-Sepharose column chromatography, and Superdex 200 gel filtration [Helicobacter pylori]
Names used: thymidylate synthase X [Helicobacter pylori]; ThyX [Helicobacter pylori]

Becker, H.F.; Djaout, K.; Lamarre, I.; Ulmer, J.E.; Schaming, D.; Balland, V.; Liebl, U.; Myllykallio, H.; Vos, M.H. Substrate interaction dynamics and oxygen control in the active site of thymidylate synthase ThyX (2014), Biochem. J., 459, 37-45.
Organisms: Paramecium bursaria Chlorella virus 1
Protein: A674R (O41156)
Substrates and products: 5,10-methylenetetrahydrofolate + dUMP + FADH2 -> dTMP + tetrahydrofolate + FAD (product: dUMP binding accelerates the O2-insensitive half-reaction between NADPH and FAD by over four orders of magnitude to about 30 per s. Although dUMP does not have a direct role in FAD reduction, any turnover with molecular O2 requires its presence. Inversely, NADPH accommodation accelerates dUMP binding about 3fold and apparently precedes dUMP binding under physiological conditions. In the oxidative half-reaction, excess N5,N10-methylene-5,6,7,8-tetrahydrofolate reoxidizes FADH2 within 1 ms, thus very efficiently competing with FADH2 oxidation by O2)
Names used: A674R

Alexandrova, L.A.; Chekhov, V.O.; Shmalenyuk, E.R.; Kochetkov, S.N.; El-Asrar, R.A.; Herdewijn, P. Synthesis and evaluation of C-5 modified 2-deoxyuridine monophosphates as inhibitors of M. tuberculosis thymidylate synthase (2015), Bioorg. Med. Chem., 23, 7131-7137.
Organisms: Mycobacterium tuberculosis
Inhibitors (-): 5-undecyloxymethyl-2'-deoxyuridine 5'-monophosphate (no activity against classical thymidylate synthase ThyA, EC 2.1.1.45)
IC50: 0.0083 mM for 5-undecyloxymethyl-2'-deoxyuridine 5'-monophosphate (pH not specified in the publication, temperature not specified in the publication)
Crystal structure: molecular modeling of the complex with inhibitor 5-undecyloxymethyl-2'-deoxyuridine 5'-monophosphate. Inhibitor contacts mainly with amino acid residues of subunits A and C. The hydrophobic substituent at the C-5 position of nucleic base occupies active site mainly due to lipophilic interactions. Several amino acids of the active site such as Arg95, Gln103, Arg107, Arg172, and Gln106 being involved in the interaction with natural substrate dUMP contribute for affinity due to hydrogen bonds
Names used: ThyX

Mishanina, T.V.; Corcoran, J.M.; Kohen, A. Substrate activation in flavin-dependent thymidylate synthase (2014), J. Am. Chem. Soc., 136, 10597-10600.
Organisms: Thermotoga maritima, Thermotoga maritima ATCC 43589
Protein: thyX (Q9WYT0) [Thermotoga maritima, Thermotoga maritima ATCC 43589]
Substrates and products: an initial activation of the pyrimidine substrate by reduced flavin is required for catalysis. A H/D exchange at C5 of dUMP in D2O requires the flavin to be reduced, as observed experimentally. Chemical trapping of reaction intermediates shows the unusual intermediates of further steps [Thermotoga maritima, Thermotoga maritima ATCC 43589]
Names used: FDTS [Thermotoga maritima]; flavin-dependent thymidylate synthase [Thermotoga maritima]

Mathews, I.I. Flavin-dependent thymidylate synthase as a drug target for deadly microbes: mutational study and a strategy for inhibitor design (2013), J. Bioterror Biodef., Suppl 12, 004.
Organisms: Thermotoga maritima, Thermotoga maritima ATCC 43589
Protein: thyX (Q9WYT0) [Thermotoga maritima, Thermotoga maritima ATCC 43589]
Variants: H53D (residue H53 is involved in folate binding. Crystal structures of the H53D-FAD and H53D-FAD-dUMP complexes) [Thermotoga maritima]
Crystal structure: mutant H53D, in complex with the methyl donor, CH2H4 folate. The substrate-binding loop can be stabilized in two conformations and this affects the binding of the molecules at the substrate binding site. The isoalloxazine (flavin) ring of FAD binds in a big pocket that tolerates large movements of the isoalloxazine ring. The isoalloxazine ring is able to rotate in the binding pocket and utilize same face of the ring to bind to substrate and cofactors [Thermotoga maritima]
Names used: FDTS [Thermotoga maritima]

Ogawa, A.; Sampei, G.; Kawai, G. Crystal structure of the flavin-dependent thymidylate synthase Thy1 from Thermus thermophilus with an extra C-terminal domain (2019), Acta Crystallogr. Sect. F, 75, 450-455 .
Organisms: Thermus thermophilus, Thermus thermophilus DSM 579
Protein: thyX (Q5SJB8) [Thermus thermophilus, Thermus thermophilus DSM 579]
Crystal structure: structure in complex with FAD and phosphate at 2.5 A resolution. Thy1 is a tetrameric molecule, to which four FAD molecules are bound. In the crystal, two phosphate ions are bound to each dUMP-binding site. There is an extra C-terminal domain consisting of three alpha-helices and a beta-strand [Thermus thermophilus]
Names used: Thy1 [Thermus thermophilus]; TTHA1096 [Thermus thermophilus]

Modranka, J.; Li, J.; Parchina, A.; Vanmeert, M.; Dumbre, S.; Salman, M.; Myllykallio, H.; Becker, H.F.; Vanhoutte, R.; Margamuljana, L.; Nguyen, H.; Abu El-Asrar, R.; Rozenski, J.; Herdewijn, P.; De Jonghe, S.; Lescrinier, E. Synthesis and structure-activity relationship studies of benzo[b][1,4]oxazin-3(4H)-one analogues as inhibitors of mycobacterial thymidylate synthase X (2019), ChemMedChem, 14, 645-662 .
Organisms: Mycobacterium tuberculosis, Mycobacterium tuberculosis H37Rv
Protein: thyX (P9WG57) [Mycobacterium tuberculosis, Mycobacterium tuberculosis H37Rv]
Inhibitors (-): 4-(3-(3-oxo-2,3-dihydro-4H-pyrido[3,2-b][1,4]oxazin-4-yl)propanoyl)-N-phenylpiperazine-1-carboxamide [Mycobacterium tuberculosis]; 4-[3-(3-oxo-2,3-dihydro-4H-1,4-benzoxazin-4-yl)propanoyl]-N-phenylpiperazine-1-carboxamide [Mycobacterium tuberculosis]; N-methyl-2-[4-[3-(3-oxo-2,3-dihydro-4H-1,4-benzoxazin-4-yl)propanoyl]piperazin-1-yl]-N-phenylacetamide [Mycobacterium tuberculosis]; N-[1-[3-(3-oxo-2,3-dihydro-4H-1,4-benzoxazin-4-yl)propanoyl]piperidin-4-yl]-N'-phenylurea [Mycobacterium tuberculosis]
IC50: 0.00069 mM for N-methyl-2-[4-[3-(3-oxo-2,3-dihydro-4H-1,4-benzoxazin-4-yl)propanoyl]piperazin-1-yl]-N-phenylacetamide (pH 7.5, temperature not specified in the publication) [Mycobacterium tuberculosis]; 0.00088 mM for N-[1-[3-(3-oxo-2,3-dihydro-4H-1,4-benzoxazin-4-yl)propanoyl]piperidin-4-yl]-N'-phenylurea (pH 7.5, temperature not specified in the publication) [Mycobacterium tuberculosis]; 0.00172 mM for 4-(3-(3-oxo-2,3-dihydro-4H-pyrido[3,2-b][1,4]oxazin-4-yl)propanoyl)-N-phenylpiperazine-1-carboxamide (pH 7.5, temperature not specified in the publication) [Mycobacterium tuberculosis]; 93 mM for 4-[3-(3-oxo-2,3-dihydro-4H-1,4-benzoxazin-4-yl)propanoyl]-N-phenylpiperazine-1-carboxamide (pH 7.5, temperature not specified in the publication) [Mycobacterium tuberculosis]
Crystal structure: molecular docking of inhibitors [Mycobacterium tuberculosis]

Krumova, S.; Todinova, S.; Tileva, M.; Bouzhir-Sima, L.; Vos, M.H.; Liebl, U.; Taneva, S.G. Thermal stability and binding energetics of thymidylate synthase ThyX (2016), Int. J. Biol. Macromol., 91, 560-567 .
Organisms: Paramecium bursaria Chlorella virus 1, Thermotoga maritima, Thermotoga maritima DSM 3109
Protein: A674R (O41156) [Paramecium bursaria Chlorella virus 1]; thyX (Q9WYT0) [Thermotoga maritima, Thermotoga maritima DSM 3109]
Cofactors: FAD (presence of FAD additionally stabilizes the protein against thermal denaturation by 10 degrees. The assembly of thymidylate synthase with FAD is governed by a large enthalpy change opposed by an unfavorable entropy change resulting in a relatively strong nanomolar binding) [Paramecium bursaria Chlorella virus 1]; FAD (presence of FAD additionally stabilizes the protein against thermal denaturation by 4.9 degrees. Binding of dUMP to FAD-loaded proteins stabilizes further. ThyX binds FAD with a low micromolar binding affinity in a process characterized by a favorable entropy change) [Thermotoga maritima]
Variants: S88W (no binding of dUMP observed) [Thermotoga maritima]; Y91F (similar to wild-type, at saturating FAD conditions dUMP binding to the protein/FAD complex leads to additional stabilization by about 7 degrees) [Thermotoga maritima]
Thermal stability: 56.1 °C (melting temperature) [Paramecium bursaria Chlorella virus 1]; 100.4 °C (melting temperature, mutant S88W) [Thermotoga maritima]; 102.4 °C (melting temperature, wild-type) [Thermotoga maritima]; 103.1 °C (melting temperature, mutant Y91F) [Thermotoga maritima]; 107.2 °C (melting temperature, mutant S88W, presence of FAD) [Thermotoga maritima]; 107.3 °C (melting temperature, wild-type, presence of FAD) [Thermotoga maritima]; 107.4 °C (melting temperature, mutant Y91F, presence of FAD) [Thermotoga maritima]
Names used: A674R [Paramecium bursaria Chlorella virus 1]; ThyX [Thermotoga maritima, Paramecium bursaria Chlorella virus 1]

Luciani, R.; Saxena, P.; Surade, S.; Santucci, M.; Venturelli, A.; Borsari, C.; Marverti, G.; Ponterini, G.; Ferrari, S.; Blundell, T.L.; Costi, M.P. Virtual screening and X-ray crystallography identify non-substrate analog inhibitors of flavin-dependent thymidylate synthase (2016), J. Med. Chem., 59, 9269-9275 .
Organisms: Thermotoga maritima, Thermotoga maritima DSM 3109
Protein: thyX (Q9WYT0) [Thermotoga maritima, Thermotoga maritima DSM 3109]
Substrates and products: 5,10-methylenetetrahydrofolate + dUMP + NADPH + H+ -> dTMP + tetrahydrofolate + NADP+ [Thermotoga maritima, Thermotoga maritima DSM 3109]
Inhibitors (-): (2R)-2-[(3,5-dioxo-2,3,4,5-tetrahydro-1,2,4-triazin-6-yl)sulfanyl]propanoic acid (6% inhibition at 0.1 mM) [Thermotoga maritima]
KM: 0.0046 mM for dUMP (pH not specified in the publication, temperature not specified in the publication) [Thermotoga maritima]; 0.13 mM for NADPH (pH not specified in the publication, temperature not specified in the publication) [Thermotoga maritima]
Crystal structure: structure of ThyX in complex with nonsubstrate analog inhibitor (2R)-2-[(3,5-dioxo-2,3,4,5-tetrahydro-1,2,4-triazin-6-yl)sulfanyl]propanoic acid [Thermotoga maritima]
Names used: ThyX [Thermotoga maritima]

Skouloubris, S.; Djaout, K.; Lamarre, I.; Lambry, J.C.; Anger, K.; Briffotaux, J.; Liebl, U.; de Reuse, H.; Myllykallio, H. Targeting of Helicobacter pylori thymidylate synthase ThyX by non-mitotoxic hydroxy-naphthoquinones (2015), Open Biology, 5, 150015 .
Organisms: Helicobacter pylori, Helicobacter pylori 26695
Protein: thyX (O26061) [Helicobacter pylori, Helicobacter pylori 26695]
Inhibitors (-): 2-(furan-2-yl)-3-hydroxynaphthalene-1,4-dione inhibits the NADPH oxidation and 2'-deoxythymidine-5'-monophosphate-forming activities of ThyX in vitro [Helicobacter pylori]; 2-hydroxy-3-(4-methoxyphenyl)naphthalene-1,4-dione inhibits the NADPH oxidation and 2'-deoxythymidine-5'-monophosphate-forming activities of ThyX in vitro [Helicobacter pylori]; 2-hydroxy-3-propylnaphthalene-1,4-dione inhibits the NADPH oxidation and 2'-deoxythymidine-5'-monophosphate-forming activities of ThyX in vitro, significant decrease of 1.22 log (17fold) in the colonization loads with Helicobacter pylori of mice treated with the molecule Helicobacter pylori [Helicobacter pylori]; 2-[4-fluoro-3-(trifluoromethyl)phenyl]-3-hydroxynaphthalene-1,4-dione inhibits the NADPH oxidation and 2'-deoxythymidine-5'-monophosphate-forming activities of ThyX in vitro [Helicobacter pylori]
Cloning: expression in Escherichia coli [Helicobacter pylori]
Names used: ThyX [Helicobacter pylori]
Ki (mM): 0.000028 2-(furan-2-yl)-3-hydroxynaphthalene-1,4-dione pH 8.0, 37°C [Helicobacter pylori]; 0.000258 2-hydroxy-3-propylnaphthalene-1,4-dione pH 8.0, 37°C [Helicobacter pylori]; 0.000367 2-hydroxy-3-(4-methoxyphenyl)naphthalene-1,4-dione pH 8.0, 37°C [Helicobacter pylori]; 0.001 2-[4-fluoro-3-(trifluoromethyl)phenyl]-3-hydroxynaphthalene-1,4-dione pH 8.0, 37°C [Helicobacter pylori]

Biteau, N.G.; Roy, V.; Lambry, J.C.; Becker, H.F.; Myllykallio, H.; Agrofoglio, L.A. Synthesis of acyclic nucleoside phosphonates targeting flavin-dependent thymidylate synthase in Mycobacterium tuberculosis (2021), Bioorg. Med. Chem., 46, 116351.
Organisms: Mycobacterium tuberculosis, Mycobacterium tuberculosis H37Rv
Protein: thyX (P9WG57) [Mycobacterium tuberculosis, Mycobacterium tuberculosis H37Rv]
Inhibitors (-): (4-(6-methyl-2,4-dioxo-3,4-dihydroquinazolin-1(2H)-yl)but-2-en-1-yl)phosphonic acid (0.2 mM, 26.2% inhibition) [Mycobacterium tuberculosis]; (4-(7-(3-(3-hexylureido)prop-1-ynyl)-2,4-dioxo-3,4-dihydroquinazolin-1(2H)-yl)but-2-en-1-yl)phosphonic acid (0.2 mM, 31.8% inhibition) [Mycobacterium tuberculosis]; (4-(7-methoxy-2,4-dioxo-3,4-dihydroquinazolin-1(2H)-yl)but-2-en-1-yl)phosphonic acid (0.2 mM, 26.4% inhibition) [Mycobacterium tuberculosis]